Candidate Homo sapiens genes, from OCR of the figure and alias matching: PTEN, CA1, RHO, DSP, PARN, MYCN

Caption: Integrin linked kinase (ILK) signaling. This pathway illustrates cytoskeletal changes and effects through integrin contacts with the extracellular matrix. (A) Differential gene expression in DKO mice versus WT mice. Red = upregulated, green = downregulated. A = activation, C = causes, E = Expression, EC = Enzyme Catalysis, I = inhibition, PP = Protein-Protein binding, RE = Reaction. (B) Differential gene expression in DKO mice after ACE-I. Red = upregulated, green = downregulated. A = activation, C = causes, E = Expression, EC = Enzyme Catalysis, I = inhibition, PP = Protein-Protein binding, RE = Reaction.
Paper: ACE-inhibition induces a cardioprotective transcriptional response in the metabolic syndrome heart. Aziza Yakubova, et al. Sci Rep. 2018;8:16169. PMC6212468, F2
Pathway figure: Integrin linked kinase (ILK) signaling
